NMS (Homo sapiens): relations recorded in Comparative Toxicogenomics Database

NMS is affected by 2-palmitoylglycerol [PMID 37199045]; benzo[a]pyrene [PMID 27901495].